A pathway in Canis familiaris.


Also drawn, without a connecting line: (VDR, NR1I2, NR1I3); (NR1H2, NR1H3); (ESR2, ESR1); (RARB, RARG, RARA); (THRB, THRA); (ESRRA, ESRRB); (NR2F2, NR2F1, NR2F6); (PPARD, PPARG, PPARA); (RORC, RORA, ROR1); (NR4A2, NR4A1); (NR5A2, NR5A1 (NR6A1)); (RXRB, RXRG, RXRA); NR1D2; NR0B1; HNF4A; NR2C2; NR2E1; NR3C1; PGR; AR

Members (38): RXRB, ESRRA, RARB, NR3C1, NR5A2, NR2C2, RARG, NR4A2, AR, PGR, NR2E1, NR2F2, VDR, NR6A1, THRB, NR1D2, THRA, RORC, RXRG, RORA, PPARD, NR2F1, PPARG, ROR1, NR0B1, NR4A1, RXRA, ESR2, NR1H2, NR1H3, RARA, ESR1, NR1I2, NR2F6, PPARA, HNF4A, ESRRB, NR1I3

Pathway name: Nuclear receptors
Canis familiaris pathway, WikiPathways WP1184
This pathway was inferred from Homo sapiens pathway WP170(r21037)] with a 100% conversion rate.
Classified as: transcription factor mediated signaling pathway

Nuclear receptors are a class of proteins found within the interior of cells that are responsible for sensing the presence of steroid and thyroid hormones and certain other molecules. In response, these receptors work in concert with other proteins to regulate the expression of specific genes thereby controlling the development, homeostasis, and metabolism of the organism. Nuclear receptors have the ability to directly bind to DNA and regulate the expression of adjacent genes, hence these receptors are classified as transcription factors. The regulation of gene expression by nuclear receptors only happens when a liganda molecule which affects the receptor's behavioris present. More specifically, ligand binding to a nuclear receptor results in a conformational change in the receptor which in turn activates the receptor resulting in up-regulation of gene expression. A unique property of nuclear receptors which differentiate them from other classes of receptors is their ability to directly interact with and control the expression of genomic DNA. Consequently nuclear receptors play key roles in both embryonic development and adult homeostasis.
Source: Wikipedia

Diagram labels: NR1 SUPERFAMILY; NR0 SUPERFAMILY; Thyroid Receptor; Retinoic Acid Receptor; Peroxisome Proliferator; Orphan Nuclear; Orphan Receptor; Activated Receptor; Receptor; Nuclear Receptor ROR; Oxysterols Receptor; Vitamin D3 Receptor; NR2 SUPERFAMILY; Hepatocyte Nuclear Factor; Retinoic Acid Receptor RXR; Orphan Nuclear Receptor; Coup Transcription Factor; Nuclear receptor TLX; NR3 SUPERFAMILY; NR4 SUPERFAMILY; NR5 SUPERFAMILY; Estrogen Receptor; Steroid Hormone Receptor; Glucocorticoid Receptor; Steroidogenic Receptor; Progesterone Receptor; Androgen Receptor
References:
- Nagy L et al. (2006) Twenty years of nuclear receptors: Conference on Nuclear Receptors: from Chromatin to Disease. EMBO Rep. PMID 16729019